A KEGG ortholog group

[Functional classification]
* KEGG Orthology (KO) > Not Included in Pathway or Brite > Unclassified: metabolism > Enzymes with EC numbers

This ortholog is sphingomyelin phosphodiesterase acid-like 3.
KEGG ortholog K01128
Symbol: SMPDL3
EC: 3.1.4.-

[Genes in model organisms]
* Homo sapiens (human): SMPDL3A, SMPDL3B
* Mus musculus (house mouse): Smpdl3b, Smpdl3a
* Drosophila melanogaster (fruit fly): CG32052
* Caenorhabditis elegans (nematode): ZK856.5
* Rattus norvegicus (rat): Smpdl3a, Smpdl3b
* Danio rerio (zebrafish): smpdl3a, smpdl3b

[References]
* Traini M et al. Sphingomyelin phosphodiesterase acid-like 3A (SMPDL3A) is a novel nucleotide phosphodiesterase regulated by cholesterol in human macrophages. J Biol Chem 289:32895-913 (2014) PMID:25288789
